# Ppp1r14a (protein phosphatase 1, regulatory (inhibitor) subunit 14A)

Organism: Rattus norvegicus
Source: PhosphoSitePlus regulatory sites

Modified sites with a known effect (1):
- T38 phosphorylation: QKRHARVtVKYDRRE | domain PP1_inhibitor | function: activity, inhibited; phosphorylation | note: upregulates the inhibition on PP1delta activity | PMID 12359219

Protein type: Inhibitor; Protein phosphatase, regulatory subunit
UniProt: Q99MC0
